A simplified diagram showing the major steps in short-patch base excision repair pathway
Imaging the DNA damage response with PET and SPECT. James C. Knight, et al. Eur J Nucl Med Mol Imaging. 2017;44(6):1065-1078. PMC5397662, F2

A simplified diagram showing the major steps in short-patch base excision repair pathway. In the presence of DNA damage, PARP-1 is activated upon binding to SSBs, leading to recruitment of BER proteins. These proteins will then identify and repair the damage

Automatic matches of the figure's words to Homo sapiens gene names (unchecked): LIG3, POLB, XRCC1
Automatic matches of the figure's words to Mus musculus gene names (unchecked): Lig3, Polb, Xrcc1
